# LtbR regulon

Organism: Frankia sp. EAN1pec
Source: RegPrecise 3
Regulator type: Transcription factor
Regulation mode: repressor
Size: 3 genes in 2 operons
Method: comparative genomics reconstruction; positions are relative to the first gene's start codon

Regulated operons:
Operon leuC-leuD
  Site: CATCTCATCTCCTGAGATG at -154 (score 4.9)
  leuC (Franean1_1113): 3-isopropylmalate dehydratase large subunit (EC 4.2.1.33)
  leuD (Franean1_1114): 3-isopropylmalate dehydratase small subunit (EC 4.2.1.33)
Operon ltbR
  Site: CATCTCAGGAGATGAGATG at 79 (score 4.9)
  ltbR (Franean1_1112): Leucine biosynthesis transcriptional regulator LtbR, IclR family

Biological process: Leucine biosynthesis
Regulator family: IclR
Regulator locus tag: Franean1_1112
Regulog: LtbR - Frankineae/Propionibacterineae/Pseudonocardiaceae
